L-lysine biosynthesis via DAP pathway in Xanthomonas campestris pv. campestris (strain ATCC 33913 / DSM 3586 / NCPPB 528 / LMG 568 / P 25)

Class: Amino-acid biosynthesis

Sub-pathway: (S)-tetrahydrodipicolinate from L-aspartate
Step 3 of 4: 4-hydroxy-tetrahydrodipicolinate synthase, gene dapA (XCC1741), UniProt Q8P9V6, EC 4.3.3.7
  L-aspartate 4-semialdehyde + pyruvate = (2S,4S)-4-hydroxy-2,3,4,5-tetrahydrodipicolinate + H2O + H(+) [RHEA:34171]
  Location: Cytoplasm
  Function: Catalyzes the condensation of (S)-aspartate-beta-semialdehyde [(S)-ASA] and pyruvate to 4-hydroxy-tetrahydrodipicolinate (HTPA).
  Evidence for the pathway: by sequence model
Step 4 of 4: 4-hydroxy-tetrahydrodipicolinate reductase, gene dapB (XCC1840), UniProt Q8P9L3, EC 1.17.1.8
  (S)-2,3,4,5-tetrahydrodipicolinate + NAD(+) + H2O = (2S,4S)-4-hydroxy-2,3,4,5-tetrahydrodipicolinate + NADH + H(+) [RHEA:35323]
  (S)-2,3,4,5-tetrahydrodipicolinate + NADP(+) + H2O = (2S,4S)-4-hydroxy-2,3,4,5-tetrahydrodipicolinate + NADPH + H(+) [RHEA:35331]
  Location: Cytoplasm
  Function: Catalyzes the conversion of 4-hydroxy-tetrahydrodipicolinate (HTPA) to tetrahydrodipicolinate.
  Evidence for the pathway: by sequence model

Sub-pathway: LL-2,6-diaminopimelate from (S)-tetrahydrodipicolinate (succinylase route)
Step 3 of 3: Succinyl-diaminopimelate desuccinylase, gene dapE (XCC1387), UniProt Q8PAU0, EC 3.5.1.18
  N-succinyl-(2S,6S)-2,6-diaminopimelate + H2O = (2S,6S)-2,6-diaminopimelate + succinate [RHEA:22608]
  Cofactors: Zn(2+), Co(2+)
  Evidence for the pathway: by sequence model

Sub-pathway: DL-2,6-diaminopimelate from LL-2,6-diaminopimelate
Step 1 of 1: Diaminopimelate epimerase, gene dapF (XCC3499), UniProt Q8P548, EC 5.1.1.7
  (2S,6S)-2,6-diaminopimelate = meso-2,6-diaminopimelate [RHEA:15393]
  Location: Cytoplasm
  Evidence for the pathway: by sequence model
